MNXR148779: R04504

Reaction: 2 H(+) + 2 ADP + Phosphatidylinositol-3,4,5-trisphosphate = 2 ATP + 1-Phosphatidyl-1D-myo-inositol 3-phosphate
Mass and charge balanced.
Compounds:
- H(+) (MNXM1; mnx:PROTON), H, charge 1, SMILES [H+]
- ADP (MNXM40333; chebi:456216), C10H12N5O10P2, charge -3, SMILES NC1=NC=NC2=C1N=CN2[C@@H]1O[C@H](COP(=O)([O-])OP(=O)([O-])[O-])[C@@H](O)[C@H]1O
- Phosphatidylinositol-3,4,5-trisphosphate (MNXM726370; seedM:cpd12802), C11H13O22P4*2, charge -7, SMILES [*]C(=O)OC[C@H](COP(=O)([O-])O[C@H]1[C@H](O)[C@@H](OP(=O)([O-])[O-])[C@H](OP(=O)([O-])[O-])[C@@H](OP(=O)([O-])[O-])[C@H]1O)OC([*])=O
- ATP (MNXM3; chebi:30616), C10H12N5O13P3, charge -4, SMILES NC1=NC=NC2=C1N=CN2[C@@H]1O[C@H](COP(=O)([O-])OP(=O)([O-])OP(=O)([O-])[O-])[C@@H](O)[C@H]1O
- 1-Phosphatidyl-1D-myo-inositol 3-phosphate (MNXM726045; seedM:cpd12572), C11H15O16P2*2, charge -3, SMILES [*]C(=O)OC[C@H](COP(=O)([O-])O[C@@H]1[C@H](O)[C@H](OP(=O)([O-])[O-])[C@@H](O)[C@H](O)[C@H]1O)OC([*])=O

The same reaction in each source database:
- ModelSEED rxn11999 (R04504): 2 ATP + 1-Phosphatidyl-1D-myo-inositol 3-phosphate = 2 ADP + 2 H+ + Phosphatidylinositol-3,4,5-trisphosphate
